# FBXO40 (F-box protein 40)

Organism: Homo sapiens
Source: UbiBrowser, known E3 ligase substrates

E3 family: F-box

Substrates (1):
- IRS1 (insulin receptor substrate 1): PMID 24658274
